Protein: mcs4
Species: Schizosaccharomyces pombe
Database: Gene Ontology annotations (PomBase)
Regulator gene: SPBC887.10, response regulator Mcs4

Activated targets (2):
- win1 (SPAC1006.09), MAP kinase kinase kinase Win1: target of protein kinase activator activity, experiment, during or as part of cellular response to oxidative stress, positive regulation of p38MAPK cascade, PMID 23389634
- wis4 (SPAC9G1.02), MAP kinase kinase kinase Wis4: target of protein kinase activator activity, experiment, during or as part of cellular response to oxidative stress, positive regulation of p38MAPK cascade, PMID 23389634
